Pathway: hydrogen sulfide biosynthesis
Organism: Baumannia cicadellinicola subsp. Homalodisca coagulata

Class: Sulfur metabolism

Sub-pathway: sulfite from sulfate
Step 1 of 3: Sulfate adenylyltransferase subunit 2, gene cysD (BCI_0214), UniProt Q1LTP5, EC 2.7.7.4
  sulfate + ATP + H(+) = adenosine 5'-phosphosulfate + diphosphate [RHEA:18133]
  Function: With CysN forms the ATP sulfurylase (ATPS) that catalyzes the adenylation of sulfate producing adenosine 5'-phosphosulfate (APS) and diphosphate, the first enzymatic step in sulfur assimilation pathway. APS synthesis involves the formation of a high-energy phosphoric-sulfuric acid anhydride bond driven by GTP hydrolysis by CysN coupled to ATP hydrolysis by CysD.
  Evidence for the pathway: by sequence model
Step 3 of 3: Phosphoadenosine 5'-phosphosulfate reductase, gene cysH (BCI_0216), UniProt Q1LTP3, EC 1.8.4.8
  [thioredoxin]-disulfide + sulfite + adenosine 3',5'-bisphosphate + 2 H(+) = [thioredoxin]-dithiol + 3'-phosphoadenylyl sulfate [RHEA:11724]
  Location: Cytoplasm
  Function: Catalyzes the formation of sulfite from phosphoadenosine 5'-phosphosulfate (PAPS) using thioredoxin as an electron donor.
  Evidence for the pathway: by sequence model

Sub-pathway: hydrogen sulfide from sulfite (NADPH route)
Step 1 of 1: Sulfite reductase [NADPH] hemoprotein beta-component, gene cysI (BCI_0217), UniProt Q1LTP2, EC 1.8.1.2
  hydrogen sulfide + 3 NADP(+) + 3 H2O = sulfite + 3 NADPH + 4 H(+) [RHEA:13801]
  Cofactors: siroheme, [4Fe-4S] cluster
  Evidence for the pathway: by sequence model
Step 1 of 1: Sulfite reductase [NADPH] flavoprotein alpha-component, gene cysJ (BCI_0218), UniProt Q1LTP1, EC 1.8.1.2
  hydrogen sulfide + 3 NADP(+) + 3 H2O = sulfite + 3 NADPH + 4 H(+) [RHEA:13801]
  Cofactors: FAD, FMN
  Evidence for the pathway: by sequence model
